A compound

[Properties]
Formula: C25H39NO6S
Exact mass: 481.2498
Mol weight: 481.6453

[Classification]
Lipids > FA  Fatty acyls > FA03 Eicosanoids > FA0302 Leukotrienes

This compound is N-Acetylleukotriene E4.
KEGG compound C11361

[Cross-references]
CAS: 80115-95-3
PubChem: 13536
ChEBI: 7210
LIPIDMAPS: LMFA03020078
3DMET: B05520
NIKKAJI: J401.583E
